MNXR152356: mandelate 4-monooxygenase

Reaction: (S)-4-hydroxymandelate (MNXM1301) + (4aS)-2-amino-4a-hydroxy-6,7-dimethyl-5,6,7,8-tetrahydropteridin-4-one (MNXM1559987) = 6,7-Dimethyltetrahydropterin (MNXM164103) + (S)-mandelate (MNXM726677) + O2 (MNXM735438)
Mass and charge balanced.
EC numbers: 1.14.16.6 (mandelate 4-monooxygenase)

The same reaction in each source database:
- MetaCyc MANDELATE-4-MONOOXYGENASE-RXN: (S)-mandelate + 2-amino-6,7-dimethyl-5,6,7,8-tetrahydro-3H-pteridin-4-one + dioxygen => (S)-4-hydroxymandelate + (4aS)-2-amino-4a-hydroxy-6,7-dimethyl-5,6,7,8-tetrahydropteridin-4-one
